Cyclic AMP
Ovis aries, Comparative Toxicogenomics Database, MeSH D000242

Cyclic AMP affects the susceptibility to protein:
- LHB (PMID 22875961)

Interactions in context:
- LHB protein results in increased secretion of Cyclic AMP (PMID 21798688)
- Triiodothyronine promotes the reaction [LHB protein results in increased secretion of Cyclic AMP] (PMID 21798688)
